CDK11A (cyclin dependent kinase 11A)
Homo sapiens, CollecTRI2

Regulator class: candidate transcription cofactor
Content: signed links from curated resources and from text mining of abstracts (ExTRI2); counts in brackets are statements of an increase or a decrease

Activated targets (1):
- B4GALT1 (beta-1,4-galactosyltransferase 1): ExTRI2; PMID 11506180, 12082095

Targets with no sign in the literature, given a positive sign by the database's default rules (1):
- RPS8 (ribosomal protein S8): ExTRI2; PMID 21371428
